Organism: Homo sapiens

Ligands in cell-cell communication lists:
- Calcium: listed by MEBOCOST; metabolite channel
- [this receptor] (Gap junction alpha-4 protein): listed by NeuronChatDB; Gap junction protein
- OPRM1 (Mu-type opioid receptor): listed by Cellinker (via LIANA)
- Octanol: listed by MetaLinksDB; metabolite inhibition

Receptor: GJA4
Protein name: Gap junction alpha-4 protein